ETV2 (ETS variant transcription factor 2)
Homo sapiens, CollecTRI2

Regulator class: DNA-binding transcription factor
Content: signed links from curated resources and from text mining of abstracts (ExTRI2); counts in brackets are statements of an increase or a decrease

Activated targets (30):
- CCNE1 (cyclin E1): ExTRI2; PMID 31278282
- CDH5 (cadherin 5): ExTRI2 (3 up, 0 down); PMID 29191922, 22659386, 33522307
- E2F4 (E2F transcription factor 4): ExTRI2; PMID 31278282
- ECE1 (endothelin converting enzyme 1): ExTRI2 (3 up, 0 down); PMID 25179465
- FCGR2B (Fc gamma receptor IIb): ExTRI2; PMID 33446637
- FLI1 (Fli-1 proto-oncogene, ETS transcription factor): ExTRI2, SIGNOR (4 up, 0 down); PMID 24727028, 22570122
- FLT1 (fms related receptor tyrosine kinase 1): ExTRI2 (2 up, 1 down); PMID 36923254, 33522307, 26396195
- GPC3 (glypican 3): ExTRI2; PMID 23795570
- GRN (granulin precursor): ExTRI2 (2 up, 0 down); PMID 35649376
- IL6 (interleukin 6): ExTRI2; PMID 23795570
- ITGA2B (integrin subunit alpha 2b): ExTRI2; PMID 22733530
- KDR (kinase insert domain receptor): ExTRI2 (8 up, 0 down); PMID 26586661, 25267199, 29669933, 22071109, 29191922, 33522307, 31744543, 22570122 and 1 more
- LMBR1 (limb development membrane protein 1): ExTRI2 (3 up, 0 down); PMID 35864091
- LMO2 (LIM domain only 2): ExTRI2; PMID 22628281
- MIR126 (microRNA 126): ExTRI2; PMID 31744543
- MMP1 (matrix metallopeptidase 1): ExTRI2, GOA, NTNU Curated (5 up, 0 down); PMID 12087183, 16619273, 29393482
- MMP7 (matrix metallopeptidase 7): ExTRI2 (2 up, 0 down); PMID 29393482
- MRC1 (mannose receptor C-type 1): ExTRI2; PMID 33446637
- NEUROG1 (neurogenin 1): ExTRI2; PMID 26586661
- PECAM1 (platelet and endothelial cell adhesion molecule 1): ExTRI2; PMID 33522307
- RHOJ (ras homolog family member J): ExTRI2; PMID 33115267
- ROBO4 (roundabout guidance receptor 4): ExTRI2 (4 up, 0 down); PMID 29618782, 31160487
- SHH (sonic hedgehog signaling molecule): ExTRI2 (5 up, 0 down); PMID 35864091
- SOX7 (SRY-box transcription factor 7): ExTRI2; PMID 24762086
- SOX9 (SRY-box transcription factor 9): ExTRI2, NTNU Curated (3 up, 0 down); PMID 22613723, 27611740
- SPI1 (Spi-1 proto-oncogene): ExTRI2, SIGNOR (2 up, 0 down); PMID 24583263
- TAL1 (TAL bHLH transcription factor 1, erythroid differentiation factor): ExTRI2; PMID 35649376
- TEK (TEK receptor tyrosine kinase): ExTRI2, NTNU Curated (4 up, 0 down); PMID 21425416, 24727028, 19129488, 29191922
- TNNT2 (troponin T2, cardiac type): ExTRI2; PMID 34799643
- VWF (von Willebrand factor): ExTRI2; PMID 35370273

Targets with no sign in the literature, given a positive sign by the database's default rules (6):
- GATA2 (GATA binding protein 2): ExTRI2; PMID 22570122
- KIT (KIT proto-oncogene, receptor tyrosine kinase): ExTRI2; PMID 28461595
- MIR130A (microRNA 130a): ExTRI2; PMID 26565905
- MYCT1 (MYC target 1): ExTRI2; PMID 33658356
- PARPBP (PARP1 binding protein): ExTRI2; PMID 35181635
- POMC (proopiomelanocortin): ExTRI2; PMID 10554359
